TAK-875
Homo sapiens, Comparative Toxicogenomics Database, MeSH C557331

TAK-875 results in decreased activity of protein:
- ABCB11, ABCC3, ABCC4, SLC10A1, SLCO1B1, SLCO1B3 (PMID 28108665)
- ABCC2 (PMID 28206647)
- ABCG2 (PMID 31066974)

TAK-875 metabolite results in decreased activity of protein:
- ABCB11, ABCC2, ABCG2, SLCO1B1, SLCO1B3 (PMID 31066974)

TAK-875 analog results in decreased activity of protein:
- ABCB11, ABCC3, ABCC4 (PMID 28206647)
- ABCC2 (PMID 28108665)

TAK-875 affects the activity of protein:
- ABCC2 (PMID 28108665)

Interactions in context:
- TAK-875 inhibits the reaction [ABCB11 protein results in increased transport of Bile Acids and Salts] (PMID 28108665)
- TAK-875 affects the reaction [ABCC2 protein results in increased transport of Bile Acids and Salts] (PMID 28108665)
- TAK-875 inhibits the reaction [ABCC2 protein results in increased transport of Bile Acids and Salts] (PMID 28108665)
- TAK-875 inhibits the reaction [ABCC3 protein results in increased transport of Bile Acids and Salts] (PMID 28108665)
- TAK-875 inhibits the reaction [ABCC4 protein results in increased transport of Bile Acids and Salts] (PMID 28108665)
- TAK-875 binds to and results in increased activity of FFAR1 protein (PMID 24900210)
- TAK-875 inhibits the reaction [SLC10A1 protein results in increased transport of Bile Acids and Salts] (PMID 28108665)
- TAK-875 inhibits the reaction [SLCO1B1 protein results in increased transport of Bile Acids and Salts] (PMID 28108665)
- TAK-875 inhibits the reaction [SLCO1B3 protein results in increased transport of Bile Acids and Salts] (PMID 28108665)

Effects on cell and tissue processes:
- TAK-875 results in decreased aerobic electron transport chain, in Mitochondria (PMID 30289550)
- TAK-875 results in decreased aerobic respiration, in Hep G2 Cells, Mitochondria, Liver (PMID 28206647)
- TAK-875 results in decreased bile acid and bile salt transport, in Membranes (PMID 28108665)
- 4-phenylbutyric acid inhibits the reaction [TAK-875 results in decreased cell growth], in Hep G2 Cells (PMID 30243991)
- TAK-875 results in decreased cell growth, in Hep G2 Cells (PMID 30243991)
- TAK-875 results in decreased cellular metabolic process, in Hepatocytes, Cells, Cultured (PMID 31066974)
- TAK-875 results in decreased cellular metabolic process, in Hep G2 Cells (PMID 38331335)
- Uridine Diphosphate Glucuronic Acid metabolite promotes the reaction [TAK-875 results in decreased cellular metabolic process], in Hep G2 Cells (PMID 38331335)
- [Uridine Diphosphate Glucuronic Acid metabolite promotes the reaction [TAK-875 results in decreased cellular metabolic process]] which results in increased abundance of TAK-875 metabolite, in Hep G2 Cells (PMID 38331335)
- TAK-875 results in decreased cysteine-type endopeptidase activity, in Hepatocytes, Cells, Cultured (PMID 31066974)
- TAK-875 affects G protein-coupled receptor signaling pathway (PMID 24900210)
- TAK-875 results in decreased mitochondrial respirasome, in Mitochondria (PMID 30289550)
